# inulosucrase
KEGG ortholog K20811
Symbol: inuJ
EC: 2.4.1.9

Reactions catalysed
  Sucrose + (2,1-beta-D-Fructosyl)n <=> D-Glucose + (2,1-beta-D-Fructosyl)n (R04194)

Pathways
  Starch and sucrose metabolism (map00500)
  Metabolic pathways (map01100)

Functional classification
  Enzymes > 2. Transferases > 2.4  Glycosyltransferases > 2.4.1  Hexosyltransferases > 2.4.1.9  inulosucrase

Cross-references
  GO: 0047725
  CAZy: GH68

References
  Anwar MA et al. The probiotic Lactobacillus johnsonii NCC 533 produces high-molecular-mass inulin from sucrose by using an inulosucrase enzyme. Appl Environ Microbiol 74:3426-33 (2008) doi:10.1128/AEM.00377-08
